Curated chemical-gene interactions, Comparative Toxicogenomics Database
Organism: Homo sapiens

Effects on cell and tissue processes:
- the compound results in decreased cell population proliferation, in Blood, Cell Line, Tumor (PMID 34397122)
- avocadene inhibits the reaction [the compound results in decreased cellular metabolic process], in Blood, Cell Line, Tumor (PMID 34397122)
- the compound inhibits the reaction [avocadene results in decreased cellular metabolic process], in Blood, Cell Line, Tumor (PMID 34397122)
- the compound results in decreased cellular metabolic process, in Blood, Cell Line, Tumor (PMID 34397122)
- the compound results in decreased fatty acid oxidation, in Blood, Cell Line, Tumor (PMID 34397122)

Compound: avocadyne (MeSH C000709181)
